A biosynthetic gene cluster
Organism: Massilia sp. YMA4 (NCBI taxon 1593482)
Biosynthetic class: NRPS, Type I
Locus: CP030092.1, positions 2138714-2204004. Evidence linking the locus to the compound: Knock-out studies
Annotation: completeness unknown, quality questionable.

Genes, in cluster order
- DPH57_09050 (AXA91284.1; 337 aa, - strand): hypothetical protein
- DPH57_09055 (AXA91285.1; 323 aa, - strand): MBL fold metallo-hydrolase
- DPH57_09060 (AXA91286.1; 732 aa, + strand): hybrid sensor histidine kinase/response regulator. predicted role: regulatory
- DPH57_09065 (AXA91287.1; 105 aa, + strand): hypothetical protein
- DPH57_09070 (AXA91288.1; 82 aa, + strand): DUF3297 family protein
- DPH57_09075 (AXA91289.1; 187 aa, - strand): hypothetical protein
- DPH57_09080 (AXA91290.1; 178 aa, - strand): hypothetical protein
- DPH57_09085 (AXA94653.1; 337 aa, - strand): alpha/beta hydrolase. predicted role: biosynthetic, additional; domains PF00561, Abhydrolase_6
- DPH57_09090 (AXA91291.1; 125 aa, - strand): cupin
- DPH57_09095 (AXA91292.1; 90 aa, + strand): hypothetical protein
- DPH57_09100 (AXA91293.1; 386 aa, + strand): hypothetical protein
- DPH57_09105 (AXA91294.1; 612 aa, - strand): AI-2E family transporter
- DPH57_09110 (AXA91295.1; 240 aa, + strand): CDP-diacylglycerol--glycerol-3-phosphate 3-phosphatidyltransferase
- modA (DPH57_09115, AXA91296.1; 243 aa, - strand): molybdate ABC transporter substrate-binding protein
- DPH57_09120 (AXA91297.1; 464 aa, - strand): hypothetical protein
- DPH57_09125 (AXA91298.1; 393 aa, - strand): hypothetical protein
- DPH57_09130 (AXA91299.1; 305 aa, - strand): hypothetical protein. predicted role: biosynthetic, additional; domain order TauD
- DPH57_09135 (AXA91300.1; 326 aa, - strand): TauD/TfdA family dioxygenase. predicted role: biosynthetic, additional; domain order TauD
- DPH57_09140 (AXA91301.1; 2751 aa, - strand): non-ribosomal peptide synthetase. predicted role: biosynthetic; domain order Condensation_Dual - AMP-binding - PCP - Condensation_LCL - AMP-binding - PCP - Thioesterase - Thioesterase
- DPH57_09145 (AXA94654.1; 1122 aa, - strand): hypothetical protein. predicted role: biosynthetic; domain order Condensation_Dual - AMP-binding - PCP
- DPH57_09150 (AXA91302.1; 5322 aa, - strand): non-ribosomal peptide synthetase. predicted role: biosynthetic; domain order Condensation_Starter - AMP-binding - PCP - Condensation_Dual - AMP-binding - PCP - Condensation_Dual - AMP-binding - PCP - Condensation_LCL - AMP-binding - PCP - Condensation_LCL - AMP-binding - PCP
- DPH57_09155 (AXA91303.1; 473 aa, - strand): hypothetical protein. predicted role: transport
- zwf (DPH57_09160, AXA91304.1; 488 aa, - strand): glucose-6-phosphate dehydrogenase
- DPH57_09165 (AXA91305.1; 96 aa, - strand): hypothetical protein
- DPH57_09170 (AXA91306.1; 1028 aa, + strand): ABC transporter
- DPH57_09175 (AXA91307.1; 555 aa, + strand): hypothetical protein
- DPH57_09180 (AXA91308.1; 116 aa, + strand): hypothetical protein
- DPH57_09185 (AXA91309.1; 341 aa, + strand): hypothetical protein. predicted role: transport
- DPH57_09190 (AXA91310.1; 150 aa, - strand): hypothetical protein
- DPH57_09195 (AXA91311.1; 773 aa, + strand): peptidase domain-containing ABC transporter. predicted role: transport; domains Peptidase_C39
- DPH57_09200 (AXA91312.1; 69 aa, - strand): hypothetical protein
- DPH57_09205 (AXA91313.1; 112 aa, + strand): hypothetical protein

Assembly line
Modules named Unk have no recorded position, so they may be out of order or listed twice.
Module Unk01 on DPH57_09140 (NRPS type1): adenylation selecting proline [Structure-based inference [PMID 33918939]]
Module Unk02 on DPH57_09140 (NRPS type1): adenylation selecting aspartic acid [Structure-based inference [PMID 33918939]]
Module Unk03 on DPH57_09150 (NRPS type1): adenylation selecting proline [Structure-based inference [PMID 33918939]]
Module Unk04 on DPH57_09150 (NRPS type1): adenylation selecting serine [Structure-based inference [PMID 33918939]]
Module Unk05 on DPH57_09150 (NRPS type1): adenylation selecting proline [Structure-based inference [PMID 33918939]]
Module Unk06 on DPH57_09150 (NRPS type1): adenylation selecting arginine [Structure-based inference [PMID 33918939]]
Module Unk07 on DPH57_09150 (NRPS type1): adenylation selecting aspartic acid [Structure-based inference [PMID 33918939]]
Module Unk08 on DPH57_09145 (NRPS type1): adenylation selecting serine [Structure-based inference [PMID 33918939]]

References: PMID 33918939, doi:10.3390/md19040209, doi:10.1074/jbc.m112.369561

This cluster makes empedopeptin (MIBiG BGC0002044).

Compounds
- empedopeptin: SMILES CCCCCCCCCCC[C@H]1CC(=O)N2CCC[C@H]2C(=O)N[C@@H](C(=O)N3CCC[C@@H]3C(=O)N[C@@H](C(=O)N[C@@H](C(=O)N[C@H](C(=O)N4CC[C@H]([C@H]4C(=O)N[C@@H](C(=O)O1)[C@@H](C(=O)O)O)O)CO)[C@@H](C(=O)O)O)CCCN=C(N)N)CO; bioactivity: anti-Gram-positive at 0.0125 µg/mL; database ids npatlas:NPA020908